p-tert-amylphenol
organism not stated, Comparative Toxicogenomics Database, MeSH C019566

Effects on cell and tissue processes:
- p-tert-amylphenol results in increased positive regulation of intracellular estrogen receptor signaling pathway (PMID 30192161)
